Pathway: prostaglandin biosynthesis
Organism: Pongo abelii (Sumatran orangutan) (Pongo pygmaeus abelii)

Class: Lipid metabolism

Member: Cytosolic phospholipase A2, gene PLA2G4A, UniProt Q5R8A5, EC 3.1.1.4, 3.1.1.5
  a 1,2-diacyl-sn-glycero-3-phosphocholine + H2O => a 1-acyl-sn-glycero-3-phosphocholine + a fatty acid + H(+) [RHEA:15801]
  a 1-O-alkyl-2-acyl-sn-glycero-3-phosphocholine + H2O => a 1-O-alkyl-sn-glycero-3-phosphocholine + a fatty acid + H(+) [RHEA:36231]
  a 1-acyl-sn-glycero-3-phosphocholine + H2O => sn-glycerol 3-phosphocholine + a fatty acid + H(+) [RHEA:15177]
  1-hexadecanoyl-2-(5Z,8Z,11Z,14Z-eicosatetraenoyl)-sn-glycero-3-phosphocholine + H2O => 1-hexadecanoyl-sn-glycero-3-phosphocholine + (5Z,8Z,11Z,14Z)-eicosatetraenoate + H(+) [RHEA:40427]
  1,2-di-(5Z,8Z,11Z,14Z-eicosatetraenoyl)-sn-glycero-3-phosphocholine + H2O => 1-(5Z,8Z,11Z,14Z-eicosatetraenoyl)-sn-glycero-3-phosphocholine + (5Z,8Z,11Z,14Z)-eicosatetraenoate + H(+) [RHEA:41075]
  1-octadecanoyl-2-(5Z,8Z,11Z,14Z-eicosatetraenoyl)-sn-glycero-3-phosphocholine + H2O => 1-octadecanoyl-sn-glycero-3-phosphocholine + (5Z,8Z,11Z,14Z)-eicosatetraenoate + H(+) [RHEA:40519]
  1-hexadecanoyl-2-(9Z,12Z-octadecadienoyl)-sn-glycero-3-phosphocholine + H2O => (9Z,12Z)-octadecadienoate + 1-hexadecanoyl-sn-glycero-3-phosphocholine + H(+) [RHEA:40811]
  1-octadecanoyl-2-(9Z,12Z,15Z-octadecatrienoyl)-sn-glycero-3-phosphocholine + H2O => (9Z,12Z,15Z)-octadecatrienoate + 1-octadecanoyl-sn-glycero-3-phosphocholine + H(+) [RHEA:41307]
  1-(5Z,8Z,11Z,14Z-eicosatetraenoyl)-2-hexadecanoyl-sn-glycero-3-phosphocholine + H2O => 1-(5Z,8Z,11Z,14Z-eicosatetraenoyl)-sn-glycero-3-phosphocholine + hexadecanoate + H(+) [RHEA:41071]
  1-O-hexadecyl-2-(5Z,8Z,11Z,14Z)-eicosatetraenoyl-sn-glycero-3-phosphocholine + H2O => 1-O-hexadecyl-sn-glycero-3-phosphocholine + (5Z,8Z,11Z,14Z)-eicosatetraenoate + H(+) [RHEA:41067]
  1,2-di-(9Z-octadecenoyl)-sn-glycero-3-phospho-(1'-sn-glycerol) + H2O => 1-(9Z-octadecenoyl)-sn-glycero-3-phospho-(1'-sn-glycerol) + (9Z)-octadecenoate + H(+) [RHEA:41123]
  1-octadecanoyl-2-(5Z,8Z,11Z,14Z-eicosatetraenoyl)-sn-glycero-3-phosphate + H2O => 1-octadecanoyl-sn-glycero-3-phosphate + (5Z,8Z,11Z,14Z)-eicosatetraenoate + H(+) [RHEA:40451]
  1-hexadecanoyl-sn-glycero-3-phosphocholine + H2O => sn-glycerol 3-phosphocholine + hexadecanoate + H(+) [RHEA:40435]
  2-(prostaglandin E2)-sn-glycero-3-phosphoethanolamine + H2O => sn-glycero-3-phosphoethanolamine + prostaglandin E2 + H(+) [RHEA:53704]
  2-[(15S)-hydroxy-(5Z,8Z,11Z,13E)-eicosatetraenoyl]-sn-glycero-3-phosphocholine + H2O => (15S)-hydroxy-(5Z,8Z,11Z,13E)-eicosatetraenoate + sn-glycerol 3-phosphocholine + H(+) [RHEA:53700]
  2-[(15R)-hydroxy-(5Z,8Z,11Z,13E)-eicosatetraenoyl]-sn-glycero-3-phosphocholine + H2O => (15R)-hydroxy-(5Z,8Z,11Z,13E)-eicosatetraenoate + sn-glycerol 3-phosphocholine + H(+) [RHEA:53696]
  2-(prostaglandin E2)-sn-glycero-3-phosphocholine + H2O => prostaglandin E2 + sn-glycerol 3-phosphocholine + H(+) [RHEA:53692]
  2-[(11R)-hydroxy-(5Z,8Z,12E,14Z)-eicosatetraenoyl]-sn-glycero-3-phosphocholine + H2O => (11R)-hydroxy-(5Z,8Z,12E,14Z)-eicosatetraenoate + sn-glycerol 3-phosphocholine + H(+) [RHEA:53688]
  1-(5Z,8Z,11Z,14Z-eicosatetraenoyl)-2-O-hexadecyl-sn-glycero-3-phosphocholine + H2O => 2-O-hexadecyl-sn-glycero-3-phosphocholine + (5Z,8Z,11Z,14Z)-eicosatetraenoate + H(+) [RHEA:41271]
  1-octadecanoyl-2-(5Z,8Z,11Z,14Z-eicosatetraenoyl)-sn-glycero-3-phosphocholine + glycerol => 1-(5Z,8Z,11Z,14Z-eicosatetraenoyl)-glycerol + 1-octadecanoyl-sn-glycero-3-phosphocholine [RHEA:41099]
  1-octadecanoyl-2-(9Z,12Z,15Z-octadecatrienoyl)-sn-glycero-3-phosphocholine + glycerol => 1-(9Z,12Z,15Z-octadecatrienoyl)-glycerol + 1-octadecanoyl-sn-glycero-3-phosphocholine [RHEA:41087]
  Regulation: Activated by cytosolic calcium, which is necessary for binding to membrane lipids. Activated by phosphorylation in response to mitogenic stimuli.
  Location: Cytoplasm. Golgi apparatus membrane. Nucleus envelope
  Evidence for the pathway: by similarity
Member: Prostaglandin E synthase 3, gene PTGES3, UniProt Q5NVM4, EC 5.3.99.3
  prostaglandin H2 = prostaglandin E2 [RHEA:12893]
  Location: Cytoplasm
  Evidence for the pathway: by similarity
